Pathway figure: Modifications of chromatin structure in response to enriched environmental stimulation or injury in the mature CNS
Paper: Activity-Dependent Plasticity and Gene Expression Modifications in the Adult CNS. Daniela Carulli, et al. Front Mol Neurosci. 2011;4:50. PMC3226246, F1
Automatic matches of the figure's words to Homo sapiens gene names (unchecked): CREB3L2, ATF1, CREB3L4, CREM, ATF2, OPN1LW, CREB3, CREB3L3, MAPK1, CREB1, MAPK3, SIK1, CREB3L1, CREB5

Caption: Modifications of chromatin structure in response to enriched environmental stimulation or injury in the mature CNS. On the left side of the figure, DNA methylation-dependent gene silencing is shown. Signaling pathways between neuronal activity and DNA methylation are still unclear. Methylation of specific sites in the genome recruits methyl-DNA binding proteins locally. All proteins that bind to methylated DNA also have a transcription-regulatory domain, which binds to adapter proteins, which in turn recruit histone deacetylases. Histone deacetylases alter chromatin structure through removal of acetyl groups (CH3COO−) from histone core proteins (blue circles), leading to compaction of chromatin and transcriptional suppression. On the right side of the figure, the signaling pathway involving ERK, MSK, and CREB, implicated in the control of histone acetylation and chromatin structure, is shown. Phosphorylation and thus activation of CREB recruits CREB binding protein (CBP), which has histone acetyltransferase activity and leads to activation of gene transcription.
